Reaction: diphosphate (MNXM11) + 3-Methylvaleroyl-CoA (MNXM166213) + AMP (MNXM728294) = 3-methylpentanoate (MNXM36612) + ATP (MNXM3) + CoA (MNXM727276)
Not balanced or not checked.
Compounds:
- diphosphate (MNXM11; chebi:33019), HO7P2, charge -3, SMILES [H]OP(=O)([O-])OP(=O)([O-])[O-]
- 3-Methylvaleroyl-CoA (MNXM166213; sabiorkM:23172)
- AMP (MNXM728294; chebi:456215), C10H12N5O7P, charge -2, SMILES NC1=NC=NC2=C1N=CN2[C@@H]1O[C@H](COP(=O)([O-])[O-])[C@@H](O)[C@H]1O
- 3-methylpentanoate (MNXM36612; chebi:167610), C6H11O2, charge -1, SMILES CCC(C)CC(=O)[O-]
- ATP (MNXM3; chebi:30616), C10H12N5O13P3, charge -4, SMILES NC1=NC=NC2=C1N=CN2[C@@H]1O[C@H](COP(=O)([O-])OP(=O)([O-])OP(=O)([O-])[O-])[C@@H](O)[C@H]1O
- CoA (MNXM727276; chebi:57287), C21H32N7O16P3S, charge -4, SMILES CC(C)(COP(=O)([O-])OP(=O)([O-])OC[C@H]1O[C@@H](N2C=NC3=C2N=CN=C3N)[C@H](O)[C@@H]1OP(=O)([O-])[O-])[C@@H](O)C(=O)NCCC(=O)NCCS

The same reaction in each source database:
- SABIO-RK: ATP + Coenzyme A + 3-Methylvalerate = Diphosphate + AMP + 3-Methylvaleroyl-CoA

Names: acetate--CoA ligase
EC numbers: 6.2.1.1 (acetate--CoA ligase)
Source identifiers: SABIO-RK 8075
MetaNetX MNXR133672
